EC 5.6.1.7: chaperonin ATPase (BRENDA) (part 2 of 9)

Protein (continued):
- Q9NB32; Ochlerotatus triseriatus [Blitvich 2001]
- thsA (O24734), thsB (O24735) (thsA (O24734): alpha subunit of thermosome; thsB (O24735): beta subunit of thermosome); Sulfurisphaera tokodaii, Sulfurisphaera tokodaii 7 [Nakamura 1997]
- thsA (P48424), thsB (P48425) (thsA (P48424): chaperonin alpha-subunit; thsB (P48425): chaperonin beta-subunit); Thermoplasma acidophilum [Noi 2009]
- thsA (P48424), thsB (P48425) (thsA (P48424): subunit alpha; thsB (P48425): subunit beta); Thermoplasma acidophilum [Shoemark 2018]
- thsA (P61112) (Cpnalpha); Thermococcus sp. JCM 11816 [Sahlan 2009]
- thsB (O24730) (Cpnbeta); Thermococcus sp., Thermococcus sp. KS-1 [Sahlan 2009]

Reaction and mechanism:
- ATP + H2O + a folded polypeptide = ADP + phosphate + an unfolded polypeptide (binding and hydrolysis of ATP sets up an alternating cycle in which each ring of the chaperonin is switched between states with strong and weak affinity for a non-native protein substrate); Escherichia coli [Ranson 1998]
- ATP + H2O + a folded polypeptide = ADP + phosphate + an unfolded polypeptide (enzyme reaction mechanism and the mechanism by which the C-terminus influences the activity of GroEL, structure-function relationship, overview); Escherichia coli [Dalton 2015]
- ATP + H2O + a folded polypeptide = ADP + phosphate + an unfolded polypeptide (negative cooperativity of ATP hydrolysis); Thermoplasma acidophilum [Gutsche 2000]
- ATP + H2O + a folded polypeptide = ADP + phosphate + an unfolded polypeptide (reaction mechanism of the enzyme complex, the asymmetric and symmetric GroEL/ES interaction cycles in the presence of substrate protein, respectively, substrate binding in passive cage model and active cage model, detailed overview); Escherichia coli [Hayer-Hartl 2016]

Natural substrates and products:
- GroEL-GroES interaction is analyzed: using a unique strategy to create GroES variants with various affinities for GroEL a direct role of GroES in facilitating substrate folding through its dynamics with GroEL is indicated; Escherichia coli [Illingworth 2011]
- enzyme has two distinct conformational states that are part of chaperonin functional cycle. The closed archaeosome complex binds ATP and forms an open complex. Upon ATP hydrolysis, the open complex dissociates into subunits. Free subunits reassemble into a two-ring structure. Denatured proteins associate with both conformational states as well as with free subunits that form an intermediate complex; Saccharolobus shibatae [Quaite-Randall 1995]
- enzyme is an RNA-binding protein that interacts specifically in vivo with the 16S rRNA and participates in the maturation of its 5' extremity in vitro. The chaperonin binds RNA as the native heterooligomeric complex and RNA binding and processing are inhibited by ATP; Saccharolobus solfataricus [Ruggero 1998]
- malate dehydrogenase and rhodanase are substrate proteins for GroEl refolding; Escherichia coli [Koike-Takeshita 2014]
- study on aggregation and inactivation of monomeric model proteins chicken egg white lysozyme and yeast alpha-glucosidase, and tetrameric model proteins chicken liver malic enzyme, and yeast alcohol dehydrogenase. The chaperonin has nonequivalent surfaces for the binding of the model proteins upon heating: the thermal denaturation intermediates of the single-chain proteins share surfaces I, while the thermal denaturation intermediates of the tetrameric proteins share surfaces II. ATP binding to the chaperonin induces a conformation that lacks surfaces I and carries surfaces II. Enzyme shows two mechanistically distinct strategies, one being ATP-dependent and the other ATP-independent; Saccharolobus solfataricus [Guagliardi 1995]
- the GroEL/ES system promotes protein folding, mechanism overview; Escherichia coli [Hayer-Hartl 2016]
- ADP + H2O + a folded polypeptide => AMP + phosphate + an unfolded polypeptide; Pyrococcus furiosus, Thermoplasma acidophilum, Methanocaldococcus jannaschii, Pyrococcus horikoshii [Hongo 2006]
- ADP + phosphate + an unfolded polypeptide -> ATP + H2O + a folded polypeptide; Homo sapiens, Pseudomonas phage EL [Rodriguez-Vazquez 2021, Bracher 2020]
- ADP + phosphate + L-malate dehydrogenase -> ATP + H2O + folded L-malate dehydrogenase; Arabidopsis thaliana [Vitlin Gruber 2018]
- ADP + phosphate + unfolded 5,10-methylenetetrahydrofolate reductase -> ATP + H2O + folded 5,10-methylenetetrahydrofolate reductase (the enzyme catalyzes folding of the kinetically trapped folding intermediate of 5,10-methylenetetrahydrofolate reductase); Escherichia coli [Singh 2020]
- ADP + phosphate + unfolded actin -> ATP + H2O + folded actin; Mus musculus, Homo sapiens, Saccharomyces cerevisiae, Bos taurus [Willison 2018]
- ADP + phosphate + unfolded alpha-synuclein -> ATP + H2O + folded alpha-synuclein; Bos taurus [Pouchucq 2018]
- ADP + phosphate + unfolded ATPase synthase gamma subunit -> ATP + H2O + folded ATPase synthase gamma subunit; Arabidopsis thaliana [Zhao 2018a]
- ADP + phosphate + unfolded dynamin -> ATP + H2O + folded dynamin; Caenorhabditis elegans [Chen 2023]
- ADP + phosphate + unfolded gamma-tubulin -> ATP + H2O + folded gamma-tubulin; Bos taurus [Pouchucq 2018]
- ADP + phosphate + unfolded human mitochondrial ATP synthase beta-subunit -> ATP + H2O + folded human mitochondrial ATP synthase beta-subunit; Homo sapiens [Wang 2019]
- ADP + phosphate + unfolded huntingtin -> ATP + H2O + folded huntingtin; Bos taurus [Pouchucq 2018]
- ADP + phosphate + unfolded KASI protein -> ATP + H2O + folded KASI protein (subunits Cpn60alpha2, Cpn60beta2, and Cpn60beta3 are able to assemble into a functional chaperonin complex and specifically assist in folding of KASI); Arabidopsis thaliana [Zhao 2018a]
- ADP + phosphate + unfolded large subunit of ribulose 1,5-bisphosphate carboxylase/oxygenase -> ATP + H2O + folded large subunit of ribulose 1,5-bisphosphate carboxylase/oxygenase; Chlamydomonas reinhardtii, Arabidopsis thaliana [Zhao 2018a]
- ADP + phosphate + unfolded luciferase -> ATP + H2O + folded luciferase; Glaciozyma antarctica [Yusof 2019]
- ADP + phosphate + unfolded lysozyme -> ATP + H2O + folded lysozyme; Escherichia coli [Puri 2019]
- ADP + phosphate + unfolded maltodextrin glucosidase -> ATP + H2O + folded maltodextrin glucosidase; Escherichia coli [Puri 2019]
- ADP + phosphate + unfolded mLST8 protein -> ATP + H2O + folded mLST8 protein; Homo sapiens [Cuellar 2019]
- ADP + phosphate + unfolded NADH dehydrogenase-like complex subunit NdhH -> ATP + H2O + folded NADH dehydrogenase-like complex subunit NdhH (subunit Cpn60beta4 forms a hetero-oligomeric complex with other Cpn60 alpha and beta subunits and this complex is essential for the folding of the NADH dehydrogenase-like complex subunit NdhH); Arabidopsis thaliana [Zhao 2018a]
- ADP + phosphate + unfolded Raptor protein -> ATP + H2O + folded Raptor protein; Homo sapiens [Cuellar 2019]
- ADP + phosphate + unfolded tubulin -> ATP + H2O + folded tubulin; Mus musculus, Homo sapiens, Saccharomyces cerevisiae, Bos taurus, Caenorhabditis elegans [Willison 2018, Chen 2023]
- ADP + phosphate + unfolded UCH-L1 protein -> ATP + H2O + folded UCH-L1 protein; Homo sapiens [Zhao 2018b]
- ADP + phosphate + unfolded UCH-L5 protein -> ATP + H2O + folded UCH-L5 protein; Homo sapiens [Zhao 2018b]
- ATP + H2O + a folded polypeptide -> ADP + phosphate + an unfolded polypeptide; Thermoplasma acidophilum, Bacillus sp. (in: Bacteria), Escherichia coli, Thermococcus kodakarensis, Sulfolobus sp., Sulfolobus sp. 7, Acetivibrio thermocellus, Mus musculus, Homo sapiens, Saccharomyces cerevisiae, Bos taurus, Oryctolagus cuniculus, Pisum sativum, Thermoanaerobacter brockii, Allochromatium vinosum, Thermus thermophilus, Cereibacter sphaeroides, Rhizobium leguminosarum, Methanococcus maripaludis, Ochlerotatus triseriatus, Haloferax volcanii, Thermococcus sp., Thermococcus sp. KS-1, Amoeba proteus, Mycoplasma gallisepticum, Mycoplasma gallisepticum Rlow, Pseudomonas phage OBP, Pseudomonas phage EL, Chlamydomonas reinhardtii, Arabidopsis thaliana, Brassica napus, Mycobacterium tuberculosis, Carboxydothermus hydrogenoformans, Carboxydothermus hydrogenoformans ATCC BAA-161 [Gutsche 2000, Teshima 2000, Higurashi 1999, Izumi 1999, Yoshida 1998, Ranson 1998, Mendoza 1996, Cross 1996, Roseman 1996, Kubota 1995, Diamant 1995, Viitanen 1995, Todd 1995, Truscott 1994, Gao 1994, Todd 1994, Torres-Ruiz 1992, Taguchi H.; Konishi 1991, Terlesky K.C.; Tabita 1991, Viitanen 1990, Lubben 1989, George 2004, Kusmierczyk 2003a, Inobe 2001, Melkani 2003]
- ATP + H2O + a folded polypeptide -> ADP + phosphate + an unfolded polypeptide; further papers [Meyer 2003, Blitvich 2001, Large 2002, Kusmierczyk 2003b, Kafri 2003, Yoshida 2002, Jung 2001, Tan 2015, Illingworth 2015, Melkani 2012, Skjaerven 2015, Koike-Takeshita 2014, Saibil 2013, Haldar 2015, Dalton 2015, Hayer-Hartl 2016, Semenyuk 2016, Semenyuk 2015, Troesch 2015, Suzuki 2016, Mizobata 2018, Zhang 2016, Yan 2018, Shoemark 2018, Ogawa 2018]
- ATP + H2O + a folded polypeptide -> ADP + phosphate + an unfolded polypeptide; further papers [Chilukoti 2016, Molugu 2015, An 2016, Lopez 2015, Yamamoto 2016, Lorimer 2018, Gruber 2017, Boshoff 2015]
- ATP + H2O + a folded polypeptide -> ADP + phosphate + an unfolded polypeptide (GroEL participates in bacterial temperature adaption); Bacillus subtilis [Endo 2006]
- ATP + H2O + a folded polypeptide -> ADP + phosphate + an unfolded polypeptide (MetE, bind transiently to GroEL and probably doesn´t require ATP and GroES); Escherichia coli [Chaudhuri 2009]
- ATP + H2O + a folded polypeptide -> ADP + phosphate + an unfolded polypeptide (Pf Cpn protects protein from inactivation and aggregation in an ATP dependent manner); Pyrococcus furiosus [Luo 2009]
- ATP + H2O + a folded polypeptide -> ADP + phosphate + an unfolded polypeptide (aconitase B, bind transiently to GroEL and probably doesn´t require ATP and GroES); Escherichia coli [Chaudhuri 2009]
- ATP + H2O + a folded polypeptide -> ADP + phosphate + an unfolded polypeptide (bovine rhodanese); Escherichia coli [Chapman 2009]
- ATP + H2O + a folded polypeptide -> ADP + phosphate + an unfolded polypeptide (pig heart malate dehydrogenase); Escherichia coli [Chapman 2009]
- ATP + H2O + a folded polypeptide -> ADP + phosphate + an unfolded polypeptide (the archaeal GroEL/GroES system has preserved the basic encapsulation mechanism of bacterial GroEL and suggest that it has adjusted the length of its reaction cycle to the slower growth rates of Archaea. The release of only folded protein from the GroEL/GroES cage would avoid non-productive interactions of the GroEL substrates with the thermosome, which is not normally located within the same compartment); Methanosarcina mazei [Figueiredo 2004]
- ATP + H2O + a folded polypeptide -> ADP + phosphate + an unfolded polypeptide (the enzyme assists the folding of actins, tubulins, and other proteins in an ATP-dependent manner); Saccharomyces cerevisiae [Amit 2010]
- ATP + H2O + a folded polypeptide => ADP + phosphate + an unfolded polypeptide; Escherichia coli, Danio rerio, Thermococcus sp., Pyrococcus furiosus, Thermoplasma acidophilum, Methanocaldococcus jannaschii, Pyrococcus horikoshii, Homo sapiens [Melkani 2008, Hawkins 2008, Tang 2008, Yoshida 2007, Hongo 2006, Chen 2007, Bonshtien 2007, Bross 2008, Danziger 2006]

References:
[Gutsche 2000] Gutsche, I.; Mihalache, O.; Baumeister, W. ATPase cycle of an archael chaperonin (2000), J. Mol. Biol., 300, 187-196.
[Teshima 2000] Teshima, T.; Kohda, J.; Kondo, A.; Yohda, M.; Tamura, a.; Fukuda, H. Affinity purification of fusion chaperonin Cpn60-(His)6 from thermophilic bacterium Bacillus strain MS and its use in facilitating protein refolding and preventing heat denaturation (2000), Biotechnol. Prog., 16, 442-446.
[Higurashi 1999] Higurashi, T.; Nosaka, K.; Mizobata, T.; Nagai, J.; Kawata, Y. Unfolding and refolding of Escherichia coli chaperonin GroES is expressed by a three-state model (1999), J. Mol. Biol., 291, 703-713.
[Izumi 1999] Izumi, M.; Fujiwara, S.; Takagi, M.; Kanaya, S.; Imanaka, T. Isolation and characterization of a second subunit of molecular chaperonin from Pyrococcus kodakaraensis KOD1: analysis of an ATPase-deficient mutant enzyme (1999), Appl. Environ. Microbiol., 65, 1801-1805.
[Yoshida 1998] Yoshida, T.; Yohda, M.; Suzuki, M.; Yazaki, K.; Miura, K-I.; Endo, I. Characterization of homo-oligomeric complexes of alpha and beta chaperonin subunits from the acidothermophilic archaeon, Sulfolobus sp. strain 7 (1998), Biochem. Biophys. Res. Commun., 242, 640-647.
[Ranson 1998] Ranson, N.A.; White, H.E.; Saibil, H.R. Chaperonins (1998), Biochem. J., 333, 233-242.
[Mendoza 1996] Mendoza, J.A.; Warren, T.; Dulin, P. The ATPase activity of chaperonin GroEL is highly stimulated at elevated temperatures (1996), Biochem. Biophys. Res. Commun., 229, 271-274.
[Cross 1996] Cross, S.J.; Cirulea, A.; Poomputsa, K.; Romaniec, M.P.; Freedman, R.B. Thermostable chaperonin from Clostridium thermocellum (1996), Biochem. J., 316, 615-622.
[Roseman 1996] Roseman, A.M.; Chen, S.; White, H.; Braig, K.; Saibil, H.R. The chaperonin ATPase cycle: mechanism of allosteric switching and movements of substrate-binding domains in GroEL (1996), Cell, 87, 241-251.
[Kubota 1995] Kubota, H.; Hynes, G.; Willison, K. the chaperonin containing t-complex polypeptide 1 (TCP-1). Multisubunit machinery assisting in protein folding and assembly in the eukaryotic cytosol (1995), Eur. J. Biochem., 230, 3-16.
[Diamant 1995] Diamant, S.; Azem, A.; Weiss, C.; Gouloubinoff, P. Effect of free and ATP-bound magnesium and manganese ions on the ATPase activity of chaperonin GroEL (1995), Biochemistry, 34, 273-277.
[Viitanen 1995] Viitanen, P.V.; Schmidt, M.; Buchner, J.; Suzuki, T.; Vierling, E.; Dickson, R.; Lorimer, G.H.; Gatenby, A.; Soll, J. Functional characterization of the higher plant chloroplast chaperonins (1995), J. Biol. Chem., 270, 18158-18164.
[Todd 1995] Todd, M.J.; Lorimer, G.H. Stability of the asymmetric Escherichia coli chaperonin complex (1995), J. Biol. Chem., 270, 5388-5394.
[Truscott 1994] Truscott, K.N.; Hoj, P.B.; Scopes, R.K. Purification and characterization of chaperonin 60 and chaperonin 10 from the anaerobic thermophile Thermoanaerobacter brockii (1994), Eur. J. Biochem., 222, 277-284.
[Gao 1994] Gao, Y.; Melki, R.; Walden, P.D.; Lewis, S.A.; Ampe, C.; Rommelaere, H.; Vandekerckhove, J.; Cowan, N.J. A novel cochaperonin that modulates the ATPase activity of cytoplasmic chaperonin (1994), J. Cell Biol., 125, 989-996.
[Todd 1994] Todd, M.J.; Viitanen, P.V.; Lorimer, G.H. Dynamics of the cochaperonin ATPase cycle: implications for facilitated protein folding (1994), Science, 265, 659-666.
[Torres-Ruiz 1992] Torres-Ruiz, J.A.; McFadden, B.A. Purification and characterization of chaperonin 10 from Chromatium vinosum (1992), Arch. Biochem. Biophys., 295, 172-179.
[Taguchi H.; Konishi 1991] Taguchi H.; Konishi, J.; Ishi, N.; Yoshida, M. A chaperonin from a thermophilic bacterium, Thermus thermophilus, that controls refoldings of several thermophilic enzymes (1991), J. Biol. Chem., 266, 22411-22418.
[Terlesky K.C.; Tabita 1991] Terlesky K.C.; Tabita, F.R. Purification and characterization of the chaperonin 10 and chaperonin 60 proteins from Rhodobacter sphaeroides (1991), Biochemistry, 30, 8181-8186.
[Viitanen 1990] Viitanen, P.V.; Lubben, T.H.; Reed, J.; Goloubinoff, P.; O'Keefe, D.P.; Lorimer, G.H. Chaperonin-facilitated refolding of ribulosebisphosphate carboxylase and ATP hydrolysis by chaperonin 60 (groel) are K+ dependent (1990), Biochemistry, 29, 5665-5671.
[Lubben 1989] Lubben, T.H.; Donaldson, G.K.; Viitanen, P.V.; Gatenby, A.A. Several proteins imported into chloroplasts from stable complexes with the GroEL-related chloroplast molecular chaperone (1989), Plant Cell, 1, 1223-1230.
[George 2004] George, R.; Kelly, S.M.; Price, N.C.; Erbse, A.; Fisher, M.; Lund, P.A. Three GroEL homologues from Rhizobium leguminosarum have distinct in vitro properties (2004), Biochem. Biophys. Res. Commun., 324, 822-828.
[Kusmierczyk 2003a] Kusmierczyk, A.R.; Martin, J. Nucleotide-dependent protein folding in the type II chaperonin from the mesophilic archaeon Methanococcus maripaludis (2003), Biochem. J., 371, 669-673.
[Inobe 2001] Inobe, T.; Makio, T.; Takasu-Ishikawa, E.; Terada, T.P.; Kuwajima, K. Nucleotide binding to the chaperonin GroEL: non-cooperative binding of ATP analogs and ADP, and cooperative effect of ATP (2001), Biochim. Biophys. Acta, 1545, 160-173.
[Melkani 2003] Melkani, G.C.; Zardeneta, G.; Mendoza, J.A. The ATPase activity of GroEL is supported at high temperatures by divalent cations that stabilize its structure (2003), BioMetals, 16, 479-484.
[Meyer 2003] Meyer, A.S.; Gillespie, J.R.; Walther, D.; Millet, I.S.; Doniach, S.; Frydman, J. Closing the folding chamber of the eukaryotic chaperonin requires the transition state of ATP hydrolysis (2003), Cell, 113, 369-381.
[Blitvich 2001] Blitvich, B.J.; Rayms-Keller, A.; Blair, C.D.; Beaty, B.J. Complete cDNA and deduced amino acid sequence of the chaperonin containing T-complex polypeptide 1 (CCT) delta subunit from Aedes triseriatus mosquitoes (2001), DNA Seq., 12, 203-208.
[Large 2002] Large, A.T.; Kovacs, E.; Lund, P.A. Properties of the chaperonin complex from the halophilic archaeon Haloferax volcanii (2002), FEBS Lett., 532, 309-312.
[Kusmierczyk 2003b] Kusmierczyk, A.R.; Martin, J. Nested cooperativity and salt dependence of the ATPase activity of the archaeal chaperonin Mm-cpn (2003), FEBS Lett., 547, 201-204.
[Kafri 2003] Kafri, G.; Horovitz, A. Transient kinetic analysis of ATP-induced allosteric transitions in the eukaryotic chaperonin containing TCP-1 (2003), J. Mol. Biol., 326, 981-987.
[Yoshida 2002] Yoshida, T.; Ideno, A.; Suzuki, R.; Yohda, M.; Maruyama, T. Two kinds of archaeal group II chaperonin subunits with different thermostability in Thermococcus strain KS-1 (2002), Mol. Microbiol., 44, 761-769.
[Jung 2001] Jung, G.H.; Ahn, T.I. Purification and characterization of the GroESLx chaperonins from the symbiotic X-bacteria in Amoeba proteus (2001), Protein Expr. Purif., 23, 459-467.
[Endo 2006] Endo, A.; Sasaki, M.; Maruyama, A.; Kurusu, Y. Temperature adaptation of Bacillus subtilis by chromosomal groEL replacement (2006), Biosci. Biotechnol. Biochem., 70, 2357-2362.
[Figueiredo 2004] Figueiredo, L.; Klunker, D.; Ang, D.; Naylor, D.J.; Kerner, M.J.; Georgopoulos, C.; Hartl, F.U.; Hayer-Hartl, M. Functional characterization of an archaeal GroEL/GroES chaperonin system: significance of substrate encapsulation (2004), J. Biol. Chem., 279, 1090-1099.
[Nakamura 1997] Nakamura, N.; Taguchi, H.; Ishii, N.; Yoshida, M.; Suzuki, M.; Endo, I.; Miura, K.; Yohda, M. Purification and molecular cloning of the group II chaperonin from the acidothermophilic archaeon, Sulfolobus sp. strain 7 (1997), Biochem. Biophys. Res. Commun., 236, 727-732.
[Ruggero 1998] Ruggero, D.; Ciammaruconi, A.; Londei, P. The chaperonin of the archaeon Sulfolobus solfataricus is an RNA-binding protein that participates in ribosomal RNA processing (1998), EMBO J., 17, 3471-3477.
[Guagliardi 1995] Guagliardi, A.; Cerchia, L.; Rossi, M. Prevention of in vitro protein thermal aggregation by the Sulfolobus solfataricus chaperonin. Evidence for nonequivalent binding surfaces on the chaperonin molecule (1995), J. Biol. Chem., 270, 28126-28132.
[Quaite-Randall 1995] Quaite-Randall, E.; Trent, J.D.; Josephs, R.; Joachimiak, A. Conformational cycle of the archaeosome, a TCP1-like chaperonin from Sulfolobus shibatae (1995), J. Biol. Chem., 270, 28818-28823.
[Melkani 2008] Melkani, G.C.; Sielaff, R.L.; Zardeneta, G.; Mendoza, J.A. Divalent cations stabilize GroEL under conditions of oxidative stress (2008), Biochem. Biophys. Res. Commun., 368, 625-630.
[Hawkins 2008] Hawkins, T.A.; Haramis, A.; Etard, C.; Prodromou, C.; Vaughan, C.K.; Ashworth, R.; Ray, S.; Behra, M.; Holder, N.; Talbot, W.S.; Pearl, L.H.; Strahle, U.; Wilson, S.W. The ATPase-dependent chaperoning activity of Hsp90a regulates thick filament formation and integration during skeletal muscle myofibrillogenesis (2008), Development, 135, 1147-1156.
[Tang 2008] Tang, Y.C.; Chang, H.C.; Chakraborty, K.; Hartl, F.U.; Hayer-Hartl, M. Essential role of the chaperonin folding compartment in vivo (2008), EMBO J., 27, 1458-1468.
[Yoshida 2007] Yoshida, T.; Iizuka, R.; Itami, K.; Yasunaga, T.; Sakuraba, H.; Ohshima, T.; Yohda, M.; Maruyama, T. Comparative analysis of the protein folding activities of two chaperonin subunits of Thermococcus strain KS-1: the effects of beryllium fluoride (2007), Extremophiles, 11, 225-235.
[Hongo 2006] Hongo, K.; Hirai, H.; Uemura, C.; Ono, S.; Tsunemi, J.; Higurashi, T.; Mizobata, T.; Kawata, Y. A novel ATP/ADP hydrolysis activity of hyperthermostable group II chaperonin in the presence of cobalt or manganese ion (2006), FEBS Lett., 580, 34-40.
[Chen 2007] Chen, H.Y.; Chu, Z.M.; Ma, Y.H.; Zhang, Y.; Yang, S.L. Expression and characterization of the chaperonin molecular machine from the hyperthermophilic archaeon Pyrococcus furiosus (2007), J. Basic Microbiol., 47, 132-137.
[Bonshtien 2007] Bonshtien, A.L.; Weiss, C.; Vitlin, A.; Niv, A.; Lorimer, G.H.; Azem, A. Significance of the N-terminal domain for the function of chloroplast cpn20 chaperonin (2007), J. Biol. Chem., 282, 4463-4469.
[Bross 2008] Bross, P.; Naundrup, S.; Hansen, J.; Nielsen, M.N.; Christensen, J.H.; Kruh?ffer, M.; Palmfeldt, J.; Corydon, T.J.; Gregersen, N.; Ang, D.; Georgopoulos, C.; Nielsen, K.L. The Hsp60-(p.V98I) mutation associated with Hereditary Spastic Paraplegia SPG13 compromises chaperonin function both in vitro and in vivo (2008), J. Biol. Chem., 283, 15694-15700.
[Danziger 2006] Danziger, O.; Shimon, L.; Horovitz, A. Glu257 in GroEL is a sensor involved in coupling polypeptide substrate binding to stimulation of ATP hydrolysis (2006), Protein Sci., 15, 1270-1276.
[Chapman 2009] Chapman, E.; Farr, G.W.; Furtak, K.; Horwich, A.L. A small molecule inhibitor selective for a variant ATP-binding site of the chaperonin GroEL (2009), Bioorg. Med. Chem. Lett., 19, 811-813.
[Chaudhuri 2009] Chaudhuri, T.K.; Verma, V.K.; Maheshwari, A. GroEL assisted folding of large polypeptide substrates in Escherichia coli: Present scenario and assignments for the future (2009), Prog. Biophys. Mol. Biol., 99, 42-50.
[Luo 2009] Luo, H.; Laksanalamai, P.; Robb, F.T. An exceptionally stable group II chaperonin from the hyperthermophile Pyrococcus furiosus (2009), Arch. Biochem. Biophys., 486, 12-18.
[Noi 2009] Noi, K.; Hirai, H.; Hongo, K.; Mizobata, T.; Kawata, Y. A potentially versatile nucleotide hydrolysis activity of group II chaperonin monomers from Thermoplasma acidophilum (2009), Biochemistry, 48, 9405-9415.
[Sahlan 2009] Sahlan, M.; Kanzaki, T.; Yohda, M. Construction and characterization of the hetero-oligomer of the group II chaperonin from the hyperthermophilic archaeon, Thermococcus sp. strain KS-1 (2009), Extremophiles, 13, 437-445.
[Amit 2010] Amit, M.; Weisberg, S.J.; Nadler-Holly, M.; McCormack, E.A.; Feldmesser, E.; Kaganovich, D.; Willison, K.R.; Horovitz, A. Equivalent mutations in the eight subunits of the chaperonin CCT produce dramatically different cellular and gene expression phenotypes (2010), J. Mol. Biol., 401, 532-543.
[Illingworth 2011] Illingworth, M.; Ramsey, A.; Zheng, Z.; Chen, L. Stimulating the substrate folding activity of a single ring GroEL variant by modulating the cochaperonin GroES (2011), J. Biol. Chem., 286, 30401-30408.
[Tan 2015] Tan, L.; Hu, M.; Yu, S.; Wang, X.; Lu, F.; Liu, F.; Qiu, X.; Song, C.; Sun, Y.; Ding, C. Characterization of the chaperonin GroEL in Mycoplasma gallisepticum (2015), Arch. Microbiol., 197, 235-244.
[Illingworth 2015] Illingworth, M.; Salisbury, J.; Li, W.; Lin, D.; Chen, L. Effective ATPase activity and moderate chaperonin-cochaperonin interaction are important for the functional single-ring chaperonin system (2015), Biochem. Biophys. Res. Commun., 466, 15-20.
[Melkani 2012] Melkani, G.C.; Sielaff, R.; Zardeneta, G.; Mendoza, J.A. Interaction of oxidized chaperonin GroEL with an unfolded protein at low temperatures (2012), Biosci. Rep., 32, 299-303.
[Skjaerven 2015] Skjaerven, L.; Cuellar, J.; Martinez, A.; Valpuesta, J.M. Dynamics, flexibility, and allostery in molecular chaperonins (2015), FEBS Lett., 589, 2522-2532.
[Koike-Takeshita 2014] Koike-Takeshita, A.; Mitsuoka, K.; Taguchi, H. Asp-52 in combination with Asp-398 plays a critical role in ATP hydrolysis of chaperonin GroEL (2014), J. Biol. Chem., 289, 30005-30011.
[Saibil 2013] Saibil, H.R.; Fenton, W.A.; Clare, D.K.; Horwich, A.L. Structure and allostery of the chaperonin GroEL (2013), J. Mol. Biol., 425, 1476-1487.
[Haldar 2015] Haldar, S.; Gupta, A.J.; Yan, X.; Milicic, G.; Hartl, F.U.; Hayer-Hartl, M. Chaperonin-assisted protein folding: relative population of asymmetric and symmetric GroEL:GroES complexes (2015), J. Mol. Biol., 427, 2244-2255.
[Dalton 2015] Dalton, K.M.; Frydman, J.; Pande, V.S. The dynamic conformational cycle of the group I chaperonin C-termini revealed via molecular dynamics simulation (2015), PLoS ONE, 10, e0117724.
[Hayer-Hartl 2016] Hayer-Hartl, M.; Bracher, A.; Hartl, F.U. The GroEL-GroES chaperonin machine: a nano-cage for protein folding (2016), Trends Biochem. Sci., 41, 62-76.
[Semenyuk 2016] Semenyuk, P.I.; Orlov, V.N.; Sokolova, O.S.; Kurochkina, L.P. New GroEL-like chaperonin of bacteriophage OBP Pseudomonas fluorescens suppresses thermal protein aggregation in an ATP-dependent manner (2016), Biochem. J., 473, 2383-2393 .
[Willison 2018] Willison, K.R. The structure and evolution of eukaryotic chaperonin-containing TCP-1 and its mechanism that folds actin into a protein spring (2018), Biochem. J., 475, 3009-3034 .
[Semenyuk 2015] Semenyuk, P.I.; Orlov, V.N.; Kurochkina, L.P. Effect of chaperonin encoded by gene 146 on thermal aggregation of lytic proteins of bacteriophage EL Pseudomonas aeruginosa (2015), Biochemistry (Moscow), 80, 172-179 .
[Troesch 2015] Troesch, R.; Muehlhaus, T.; Schroda, M.; Willmund, F. ATP-dependent molecular chaperones in plastids - more complex than expected (2015), Biochim. Biophys. Acta, 1847, 872-888 .
[Suzuki 2016] Suzuki, Y.; Yura, K. Conformational shift in the closed state of GroEL induced by ATP-binding triggers a transition to the open state (2016), Biophys. Physicobiol., 13, 127-134 .
[Mizobata 2018] Mizobata, T.; Kawata, Y. The versatile mutational repertoire of Escherichia coli GroEL, a multidomain chaperonin nanomachine (2018), Biophys. Rev., 10, 631-640 .
[Zhang 2016] Zhang, S.; Zhou, H.; Yu, F.; Bai, C.; Zhao, Q.; He, J.; Liu, C. Structural insight into the cooperation of chloroplast chaperonin subunits (2016), BMC Biol., 14, 29 .
[Yan 2018] Yan, X.; Shi, Q.; Bracher, A.; Milicic, G.; Singh, A.K.; Hartl, F.U.; Hayer-Hartl, M. GroEL ring separation and exchange in the chaperonin reaction (2018), Cell, 172, 605-617.e11 .
[Shoemark 2018] Shoemark, D.K.; Sessions, R.B.; Brancaccio, A.; Bigotti, M.G. Intraring allostery controls the function and assembly of a hetero-oligomeric class II chaperonin (2018), FASEB J., 32, 2223-2234 .
[Ogawa 2018] Ogawa, N.; Yamamoto, Y.Y.; Abe, K.; Sekiguchi, H.; Sasaki, Y.C.; Ishikawa, A.; Frydman, J.; Yohda, M. Time-resolved measurement of the ATP-dependent motion of the group II chaperonin by diffracted electron tracking (2018), Int. J. Mol. Sci., 19, E950 .
[Chilukoti 2016] Chilukoti, N.; Kumar, C.M.; Mande, S.C. GroEL2 of Mycobacterium tuberculosis Reveals the Importance of Structural Pliability in Chaperonin Function (2016), J. Bacteriol., 198, 486-497 .
[Molugu 2015] Molugu, S.K.; Li, J.; Bernal, R.A. Separation of E. coli chaperonin groEL from beta-galactosidase without denaturation (2015), J. Chromatogr. B Analyt. Technol. Biomed. Life Sci., 1007, 93-99 .
[An 2016] An, Y.J.; Rowland, S.E.; Robb, F.T.; Cha, S.S. Purification, crystallization, and preliminary X-ray crystallographic analysis of the group III chaperonin from Carboxydothermus hydrogenoformans (2016), J. Microbiol., 54, 440-444 .
[Lopez 2015] Lopez, T.; Dalton, K.; Frydman, J. The mechanism and function of group II chaperonins (2015), J. Mol. Biol., 427, 2919-2930 .
[Yamamoto 2016] Yamamoto, D.; Ando, T. Chaperonin GroEL-GroES functions as both alternating and non-alternating engines (2016), J. Mol. Biol., 428, 3090-3101 .
[Lorimer 2018] Lorimer, G.H.; Fei, X.; Ye, X. The GroEL chaperonin a protein machine with pistons driven by ATP binding and hydrolysis (2018), Philos. Trans. R. Soc. Lond. B Biol. Sci., 373, 20170179 .
[Gruber 2017] Gruber, R.; Levitt, M.; Horovitz, A. Sequential allosteric mechanism of ATP hydrolysis by the CCT/TRiC chaperone is revealed through Arrhenius analysis (2017), Proc. Natl. Acad. Sci. USA, 114, 5189-5194 .
[Boshoff 2015] Boshoff, A. Chaperonin-co-chaperonin interactions (2015), Subcell. Biochem., 78, 153-178 .
[Yusof 2019] Yusof, N.A.; Kamaruddin, S.; Abu Bakar, F.D.; Mahadi, N.M.; Abdul Murad, A.M. Structural and functional insights into TRiC chaperonin from a psychrophilic yeast, Glaciozyma antarctica (2019), Cell Stress Chaperones, 24, 351-368 .
[Pouchucq 2018] Pouchucq, L.; Lobos-Ruiz, P.; Araya, G.; Valpuesta, J.M.; Monasterio, O. The chaperonin CCT promotes the formation of fibrillar aggregates of gamma-tubulin (2018), Biochim. Biophys. Acta Proteins Proteom., 1866, 519-526.
[Chen 2023] Chen, Y.; Kang, J.; Zhen, R.; Zhang, L.; Chen, C. A genome-wide CRISPR screen identifies the CCT chaperonin as a critical regulator of vesicle trafficking (2023), FASEB J., 37, e22757.
[Zhao 2018a] Zhao, Q.; Liu, C. Chloroplast chaperonin An intricate protein folding machine for photosynthesis (2018), Front. Mol. Biosci., 4, 98.
[Vitlin Gruber 2018] Vitlin Gruber, A.; Vugman, M.; Azem, A.; Weiss, C.E. Reconstitution of pure chaperonin hetero-oligomer preparations in vitro by temperature modulation (2018), Front. Mol. Biosci., 5, 5-5.
[Puri 2019] Puri, S.; Chaudhuri, T.K. Improvement of structural stability and functional efficiency of chaperonin GroEL mediated by mixed salt (2019), Int. J. Biol. Macromol., 129, 792-798.
[Singh 2020] Singh, A.K.; Balchin, D.; Imamoglu, R.; Hayer-Hartl, M.; Hartl, F.U. Efficient catalysis of protein folding by GroEL/ES of the obligate chaperonin substrate MetF (2020), J. Mol. Biol., 432, 2304-2318.
[Rodriguez-Vazquez 2021] Rodriguez-Vazquez, M.; Muniz-Lino, M.A.; Shibayama, M.; Cruz-Tapia, R.O.; Portilla-Robertson, J.; Ortiz-Garcia, J.Z.; Martinez-Ricardez, A.L.; Liceaga-Escalera, C.; Rodriguez, M.A. Overexpression and extra-mitochondrial localization of the chaperonin Hsp60 in ameloblastoma (2021), J. Oral Biosci., 63, 271-277.
[Cuellar 2019] Cuellar, J.; Ludlam, W.G.; Tensmeyer, N.C.; Aoba, T.; Dhavale, M.; Santiago, C.; Bueno-Carrasco, M.T.; Mann, M.J.; Plimpton, R.L.; Makaju, A.; Franklin, S.; Willardson, B.M.; Valpuesta, J.M. Structural and functional analysis of the role of the chaperonin CCT in mTOR complex assembly (2019), Nat. Commun., 10, 2865.
[Zhao 2018b] Zhao, Y.; Dabrowski-Tumanski, P.; Niewieczerzal, S.; Sulkowska, J.I. The exclusive effects of chaperonin on the behavior of proteins with 52 knot (2018), PLoS Comput. Biol., 14, e1005970.
[Bracher 2020] Bracher, A.; Paul, S.S.; Wang, H.; Wischnewski, N.; Hartl, F.U.; Hayer-Hartl, M. Structure and conformational cycle of a bacteriophage-encoded chaperonin (2020), PLoS ONE, 15, e0230090.
[Wang 2019] Wang, J.; Enriquez, A.S.; Li, J.; Rodriguez, A.; Holguin, B.; Von Salzen, D.; Bhatt, J.M.; Bernal, R.A. MitCHAP-60 and hereditary spastic paraplegia SPG-13 arise from an inactive hsp60 chaperonin that fails to fold the ATP synthase beta-subunit (2019), Sci. Rep., 9, 12300.